SMG5-SMG7, nonsense-mediated decay complex
Organism: Homo sapiens
Complex Portal accession: CPX-26696
Also called: EST1B-EST1C-UPF1 complex

The complex binds phosphorylated UPF1 (Q92900), the central NMD effector, with high affinity and recruits decay factors to the target mRNA through SMG7, thereby promoting target degradation via the nonsense-mediated decay (NMD) pathway, an mRNA quality control mechanism that detects and degrades aberrant transcripts containing premature translation termination codons (PTCs). Recognition of UPF1 by the complex enables the recruitment of protein phosphatase 2A (PPP2CA; P67775), which promotes UPF1 dephosphorylation, a step required for NMD progression.

Properties: The complex is recruited to PTC-containing mRNAs through interactions between phosphorylated UPF1 and the N-terminal nine antiparallel alpha-helices that form 14-3-3-like domains in SMG5 and SMG7. The 14-3-3-like phosphopeptide recognition domains of SMG5 and SMG7 heterodimerize in an unusual perpendicular, back-to-back orientation, with their peptide-binding sites facing in opposite directions. This heterodimerization increases the complex’s affinity for UPF1. SMG5 contains an inactive C-terminal PIN (PilT N-terminus) domain and is therefore unable to cleave NMD targets, whereas the C-terminal low-complexity region of SMG7, rich in proline residues, is believed to be responsible for the degradative activity of the SMG5-SMG7 complex. Complex's recruitment of UPF1 is also thought to serve as an additional licensing step required for SMG6 (Q86US8)-mediated degradation of PTC-containing mRNAs.

Gene Ontology: nuclear-transcribed mRNA catabolic process, nonsense-mediated decay (GO:0000184); phosphoprotein binding (GO:0051219); protein phosphatase 2A binding (GO:0051721); nonsense-mediated decay complex (GO:0170010)

Components:
SMG7 (Nonsense-mediated mRNA decay factor SMG7, UniProt Q92540)
SMG5 (Nonsense-mediated mRNA decay factor SMG5, UniProt Q9UPR3)

Evidence: physical interaction evidence used in manual assertion (ECO:0000353); intact:EBI-10894454
References: PMID 26283621, PMID 23348841, PMID 14636577, PMID 34172724